Pathway: L-leucine biosynthesis
Organism: Desulforapulum autotrophicum (strain ATCC 43914 / DSM 3382 / VKM B-1955 / HRM2) (Desulfobacterium autotrophicum)

Class: Amino-acid biosynthesis

Sub-pathway: L-leucine from 3-methyl-2-oxobutanoate
Step 2 of 4: 3-isopropylmalate dehydratase small subunit, gene leuD (HRM2_43490), UniProt C0QDY4, EC 4.2.1.33
  (2R,3S)-3-isopropylmalate = (2S)-2-isopropylmalate [RHEA:32287]
  Evidence for the pathway: by sequence model
